Pathway figure: Induction and subversion of the innate IFN response by HCMV
Paper: Interferon-Independent Innate Responses to Cytomegalovirus. Caroline L. Ashley, et al. Front Immunol. 2019;10:2751. PMC6917592, F1
Text mining of the figure suggests these Homo sapiens genes: ZBP1, CGAS, MYD88, TLR9, MAVS, TBK1, IRF3, IFNG, JAK1, JAK2, IRF9, ISG15, STAT3, IFIT2, IFIT3, IFIT1, IFITM1, IFITM2, IFITM3

Caption: Induction and subversion of the innate IFN response by HCMV. (A) Sensing of HCMV by components of the innate immune response initiates production of IFNs and proinflammatory cytokines. HCMV is sensed by PRRs on the cell surface (TLR2) and in endosomes (TLR3, TLR4, and TLR9). Signaling from TLR2, TLR3, and TLR4 is through MyD88 and results in the activation and nuclear translocation NFκB, a transcription factor that stimulates expression of proinflammatory cytokines such as TNF, IL-8, IL-12, and IL-6. TLR9 and TLR4 signal through TRIF which causes activation by phosphorylation of IRF3 via TBK1/IKKε, activated IRF3 dimerizes and enters the nucleus to stimulate production of type I IFNs. HCMV infection can also be recognized by viral nucleic acid detectors in the cytoplasm; DNA sensors ZBP1, IFI16 and cGAS signal through ER-resident STING to activate TBK1/IKKε whilst the viral RNA sensor RIG-I activates TBK1/IKKε by signaling via MAVS located on the mitochondria or peroxisomes. The end result of both of these pathways is IRF3 phosphorylation, dimerization, nuclear translocation and production of type I IFNs. (B) IFN-dependent and IFN-independent pathways of ISG induction during HCMV infection. For IFN-dependent induction of ISGs to occur type I, type II and type III IFNs must bind to their cell surface receptors. Type I and III IFN receptors signal through various combinations of JAK proteins to phosphorylate STAT1 or STAT1 and STAT2 which form a complex referred to as ISGF3 with IRF9. ISGF3 then translocates to the nucleus where it binds to the ISRE to induce ISG production. The type II IFN receptor utilizes both JAK1 and JAK2 to phosphorylate STAT1, leading to its dimerization and nuclear translocation. Once in the nucleus, activated STAT1 dimers bind to GAS and stimulate ISG production. The three key pathways of HCMV-mediated IFN-independent ISG induction are indicated in red. Firstly, HCMV can directly activate IRF3; additionally, HCMV can sequester STAT3 and redirect the activated JAK1, created by IL-6 receptor binding, to phosphorylate STAT1; and finally peroxisomal MAVS may be able to trigger IFN-independent ISG expression at early times following infection. Black line = canonical IFN-dependent ISG induction pathway, red line = HCMV-induced, IFN-independent ISG induction pathway.
